# TBK1 (TANK binding kinase 1)

Organism: Homo sapiens
Source: PhosphoSitePlus kinase-substrate dataset
Notation: residue and position, then seven residues on each side, with modifiable residues in lower case

Substrates (40):
- AKT1 (AKT serine/threonine kinase 1): S473 RPHFPQFsysAsGtA in Pkinase_C (in vivo and in vitro); T308 kDGAtMKtFCGtPEy in Pkinase (in vivo and in vitro)
- ASB8 (ankyrin repeat and SOCS box containing 8): S17 QSIQSKYsLSERLIR (in vivo)
- CTNNB1 (catenin beta 1): S552 QDtQRRtsMGGtQQQ (in vivo)
- DDAH2 (DDAH family member 2, ADMA-independent): S253 QEALQKLsDVTLVPV (in vivo); T203 VRAMAVLtDHPyASL (in vivo); S245 GGGDLPNsQEALQKL (in vivo); T211 DHPyASLtLPDDAAA (in vivo)
- E2F1 (E2F transcription factor 1): S332 TDSATIVsPPPSsPP (in vivo)
- ESR1 (estrogen receptor 1): S305 IkRSkkNsLALSLtA (in vivo)
- GABARAPL2 (GABA type A receptor associated protein like 2): S88 DKTVPQssLTMGQLY in ATG8 (in vivo and in vitro); S87 VDKTVPQssLTMGQL in ATG8 (in vivo and in vitro)
- HDAC3 (histone deacetylase 3): S424 DHDNDKEsDVEI___ (in vitro)
- HTT (huntingtin): S13 kLMkAFEsLksFQQQ (in vivo and in vitro); S16 kAFEsLksFQQQQQQ (in vivo and in vitro)
- IRF3 (interferon regulatory factor 3): T404 NsHPLsLtsDQYKAY (in vivo and in vitro); S386 ARVGGAssLENtVDL (in vivo and in vitro); S396 NtVDLHIsNsHPLsL (in vivo and in vitro); S398 VDLHIsNsHPLsLts (in vivo and in vitro); S402 IsNsHPLsLtsDQYK (in vivo and in vitro); S385 MARVGGAssLENtVD (in vitro); S175 PQPLRsPsLDNPtPF (in vitro); S173 PCPQPLRsPsLDNPt (in vitro); S405 sHPLsLtsDQYKAYL (in vivo and in vitro)
- IRF5 (interferon regulatory factor 5): S293 VELFGPIsLEQVRFP in IRF-3 (in vivo and in vitro); S158 QRMLPSLsLTEDVKW (in vivo and in vitro)
- IRF7 (interferon regulatory factor 7): S477 VssLDSSsLsLCLsS (in vitro); S471 GTQREGVssLDSSsL (in vitro); S472 TQREGVssLDSSsLs (in vitro); S479 sLDSSsLsLCLsSAN (in vitro)
- LMO7 (LIM domain 7): S417 KWKDRRKsYTSDLQK in DUF4757 (in vitro)
- MAP1LC3C (microtubule associated protein 1 light chain 3 gamma): S96 VNNKsLVsMSATMAE in ATG8 (in vivo and in vitro); S93 YLLVNNKsLVsMSAT in ATG8 (in vivo and in vitro)
- MAPT (microtubule associated protein tau): S198 sGDRsGyssPGsPGt (in vitro); S214 GsRsRtPsLPtPPtR (in vivo and in vitro); S356 rVQskIGsLDNItHV in Tubulin-binding (in vivo and in vitro); S285 INkkLDLsNVQskCG in Tubulin-binding (in vivo and in vitro); T30 RKDQGGytMHQDQEG (in vivo and in vitro); S324 kVTskCGsLGNIHHk in Tubulin-binding (in vivo and in vitro); S289 LDLsNVQskCGsKDN in Tubulin-binding (in vivo and in vitro); S191 ssGEPPKsGDRsGys (in vitro); S305 kHVPGGGsVQIVykP in Tubulin-binding (in vivo and in vitro)
- MAVS (mitochondrial antiviral signaling protein): S442 CFEDLAIsASTSLGM (in vivo and in vitro)
- METTL3 (methyltransferase 3, N6-adenosine-methyltransferase complex catalytic subunit): S67 GPKPSTAsAVPELAT (in vivo and in vitro)
- MTOR (mechanistic target of rapamycin kinase): S2159 RIQsIAPsLQVItSk (in vivo and in vitro)
- OPTN (optineurin): S177 ssGssEDsFVEIRMA (in vivo and in vitro); S473 AQMEVYCsDFHAERA in CC2-LZ (in vivo and in vitro); S513 FEDGGRQsLMEMQsR (in vivo and in vitro)
- PBXIP1 (PBX homeobox interacting protein 1): S147 REEGRCsssDDDtDV (in vivo and in vitro)
- PEBP1 (phosphatidylethanolamine binding protein 1): S109 VLsDyVGsGPPkGTG in PBP (in vivo and in vitro)
- PELI1 (pellino E3 ubiquitin protein ligase 1): T80 DQHsIsYtLsRAQtV in Pellino (in vitro); T288 QCPVGFNtLAFPsMk in Pellino (in vitro); S293 FNtLAFPsMkRkDVV in Pellino (in vitro); S76 IsNKDQHsIsYtLsR in Pellino (in vitro)
- PRPS1 (phosphoribosyl pyrophosphate synthetase 1): T228 DMADtCGtICHAADk in Pribosyl_synth (in vivo and in vitro)
- PRPS2 (phosphoribosyl pyrophosphate synthetase 2): T228 DMADtCGtICHAADk in Pribosyl_synth (in vivo and in vitro)
- RELA (RELA proto-oncogene, NF-kB subunit): S536 sGDEDFSsIADMDFS (in vivo and in vitro)
- RPS6KB1 (ribosomal protein S6 kinase B1): S447 GsPRtPVsPVkFsPG (in vitro); T444 RFIGsPRtPVsPVkF (in vitro)
- RPTOR (regulatory associated protein of MTOR complex 1): S877 HIHQAGGsPPAssts (in vivo and in vitro)
- SIKE1 (suppressor of IKBKE 1): S185 kELRELLsIssEsLQ in SIKE (in vitro); S198 LQARkENsMDTASQA (in vitro); S188 RELLsIssEsLQARk (in vitro); S133 PVLkAHQsHSAEIES in SIKE (in vitro); S187 LRELLsIssEsLQAR in SIKE (in vitro); S190 LLsIssEsLQARkEN (in vitro)
- SMCR8 (SMCR8-C9orf72 complex subunit): T796 AsPAGAGtLHALSRY (in vitro); S402 QDRPPsSsLEECPIP (in vitro)
- SQSTM1 (sequestosome 1): S403 ESLSQMLsMGFsDEG in UBA_5 (in vivo and in vitro); S366 PEsEGPssLDPsQEG (in vivo and in vitro)
- STAT2 (signal transducer and activator of transcription 2): T404 IWDFGYLtLVEQRSG in STAT_bind (in vivo)
- STAT6 (signal transducer and activator of transcription 6): S407 PIQLQALsLPLVVIV in STAT_bind (in vivo and in vitro)
- STING1 (stimulator of interferon response cGAMP interactor 1): S366 QEPELLIsGMEkPLP (in vivo and in vitro); S358 VPStstMsQEPELLI (in vivo)
- STX17 (syntaxin 17): S202 SQQEKIDsIADHVNS in SNARE (in vivo)
- TBK1 (TANK binding kinase 1): S172 EDDEQFVsLyGTEEy in Pkinase (in vivo and in vitro)
- TICAM1 (TIR domain containing adaptor molecule 1): S210 LAsNLEIsQsPTMPF (in vivo)
- TNIP1 (TNFAIP3 interacting protein 1): S123 PPSSGTssEFEVVTP (in vivo and in vitro); S122 KPPSSGTssEFEVVT (in vivo and in vitro)
- TRIM56 (tripartite motif containing 56): T442 LEEDRAQtPHEDGGP (in vitro)
- TRIP12 (thyroid hormone receptor interactor 12): S312 STKkRsEsPPAELPs (in vitro)
- XIAP (X-linked inhibitor of apoptosis): S430 QDESSQtsLQkEIst (in vivo and in vitro)
